SNX27 (Homo sapiens): relations recorded in Comparative Toxicogenomics Database
Gene-to-gene relations here were derived automatically, often by joining two papers through a shared chemical. They need not mean that one gene acts on the other.

SNX27 has its expression controlled by INS [PMID 28628672].
SNX27 has its state changed by OGA.
SNX27 is affected by 2,4-dibromophenyl 2,4,6-tribromophenyl ether [PMID 31675489]; 3-isobutyl-1-methyl-7H-xanthine [PMID 28628672]; CGP 52608 [PMID 28238834]; Delta(9)-tetrahydrocannabinol [PMID 16597638, 29691375]; all-trans-retinoic acid [PMID 33167477]; atrazine [PMID 22378314]; bisphenol F [PMID 28628672]; butanal [PMID 26079696]; cisplatin [PMID 27594783]; cyclosporin A [PMID 22147139]; decabromodiphenyl ether [PMID 31675489]; dexamethasone [PMID 28628672]; dicrotophos [PMID 28302478]; enzyme inhibitor [PMID 23301498]; indometacin [PMID 28628672]; ivermectin [PMID 32959892]; paracetamol [PMID 21420995, 33387578]; sunitinib [PMID 31533062]; valproic acid [PMID 29154799].
SNX27 is in a complex with RORA.